Drug: Oxypertine (JAN/USAN/INN)
KEGG drug D01219
Also called: Forit (TN)

Properties:
Formula: C23H29N3O2
Exact mass: 379.2260
Mol weight: 379.49

Efficacy:
Antidepressant, Antipsychotic

Interactions:
DDI search

Classification:
Anatomical Therapeutic Chemical (ATC) classification > N NERVOUS SYSTEM > N05 PSYCHOLEPTICS > N05A ANTIPSYCHOTICS > N05AE Indole derivatives > N05AE01 Oxypertine

Comment:
ATC code: N05AE01

Cross-references:
CAS: 153-87-7
PubChem: 7848282
ChEBI: 31952
LigandBox: D01219
J-GLOBAL: J2.556I
